Pathway figure: Identification of Dihydromyricetin and Metabolites in Serum and Brain Associated with Acute Anti-Ethanol Intoxicating Effects in Mice
Paper: Identification of Dihydromyricetin and Metabolites in Serum and Brain Associated with Acute Anti-Ethanol Intoxicating Effects in Mice. Eileen Carry, et al. Int J Mol Sci. 2021 Jul;22(14):7460. PMC8307506, F3

Caption: Proposed metabolic pathway of dihydromyricetin (DHM) based on detection of metabolites in feces and/or urine samples of rats [,]. Boxed compounds are those that were detected in this study.
